MNXR140243: RXN-12108.c

Reaction: 2-dehydro-L-idonate = L-ascorbate + H2O
Mass and charge balanced.

The same reaction in each source database:
- MetaCyc RXN-12108: L-ascorbate + H2O <=> 2-keto-L-gulonate
- ModelSEED rxn22394 (RXN-12108.c): H2O + L-Ascorbate = L-Sorbosonate
